One subsystem of iCN718, a genome-scale metabolic model of Acinetobacter baumannii AYE: 1 reaction and 8 genes.

1. HEPEACP
   7 Malonyl-[acyl-carrier protein] + 13 NADPH + Propanoyl-ACP → 7 Acyl carrier protein + 7 CO2 + Heptadecenoyl-ACP + 13 NADP+  (cytosol)
   Genes: ABAYE_RS07935 or ABAYE_RS08850 or ABAYE_RS11380 or (ABAYE_RS14915 and ABAYE_RS16180 and ABAYE_RS14690 and ABAYE_RS12850 and ABAYE_RS08270)

Genes: ABAYE_RS07935, ABAYE_RS08850, ABAYE_RS11380, ABAYE_RS14915, ABAYE_RS16180, ABAYE_RS14690, ABAYE_RS12850, ABAYE_RS08270

Subsystem: Fatty acid biosynthesis     (heptadecenoic acid; c17:1)